Rab3b (MGI:MGI:1917158)
GO-CAM causal activity model. Organism: Mus musculus.

Annotated activities:
- Rab3b has GTP-dependent protein binding; input Rab3d [PMID 21262767]
- Rab3b acts causally upstream of or within regulation of exocytosis [PMID 12167638]
- Rab3b has protein binding; input Rims1 [PMID 12578829]
- Rab3b has protein binding; input Rims2 [PMID 12578829]
- Rab3b has protein binding; input Rph3al [PMID 12578829, PMID 15159548]
Other statements:
- Rab3b (located in synaptic vesicle) [PMID 12167638]
- Rab3b (located in synaptic vesicle) [PMID 12192047]